One subsystem of iECB_1328, a genome-scale metabolic model of Escherichia coli B str. REL606: 384 reactions.

Boundary reactions, extracellular space, leaves the system: D-Allose; Allantoin; N-Acetyl-D-glucosamine(anhydrous)N-Acetylmuramic acid; L-Alanine; AMP; D-Alanyl-D-alanine; L-Arabinose; Aerobactin minus Fe3; Arbutin; L-Arginine; Aerobactin; L-Asparagine; L-Ascorbate; Glycerophosphoserine; Arsenite; L-Aspartate; Biotin; Butyrate (n-C4:0); N-Acetylmuramate; Butanesulfonate; Cobinamide; D-Glucose 6-phosphate; Cadmium; Cys Gly; (R)-Propane-1,2-diol; (S)-Propane-1,2-diol; 1,4-alpha-D-glucan; 1,5-Diaminopentane; 2',3'-Cyclic AMP; 2',3'-Cyclic CMP; 2',3'-Cyclic GMP; 2',3'-Cyclic UMP; 2,3-diaminopropionate; Choline; N,N'-diacetylchitobiose; Citrate; Chloramphenicol; CMP; Core oligosaccharide lipid A; Core oligosaccharide lipid A diphosphate; Meso-2,6-Diaminoheptanedioate; 2-Dehydro-3-deoxy-D-gluconate; 3,4-Dihydroxyphenylacetaldehyde; Coprogen; 3 AMP; D-Galactose; 3 CMP; Guanosine 3 phosphate; 3-hydroxycinnamic acid; Coprogen unloaded (no Fe(III)); L-Carnitine; D-Carnitine; Cytosine; 3-Hydroxypropanoate; Beta D-Galactose; 3-(3-hydroxy-phenyl)propionate; Cu+; 3 UMP; 4-Aminobutanoate; 4-Hydroxyphenylacetaldehyde; Hydrogen cyanide; Cyanate; D-Cysteine; L-Cysteine; 5-Dehydro-D-gluconate; 5-Methylthio-D-ribose; L-alanine-D-glutamate; Cytidine; Deoxyadenosine; L-alanine-D-glutamate-meso-2,6-diaminoheptanedioate; DAMP; Alpha-D-Galactose 1-phosphate; Decanoate (n-C10:0); L-alanine-D-glutamate-meso-2,6-diaminoheptanedioate-D-alanine; L-alanine-L-glutamate; Acetate; DCMP; D-Galactarate; Deoxycytidine; Dodecanoate (n-C12:0); Acetoacetate; Acetaldehyde; N-Acetyl-D-galactosamine; DGMP; Deoxyguanosine; N-Acetyl-D-galactosamine 1-phosphate; D-Galactonate; N-Acetyl-D-glucosamine; N-Acetyl-D-glucosamine 1-phosphate; N-Acetyl-D-mannosamine; N-Acetylneuraminate; Dihydroxyacetone; DIMP C10H12N4O7P; Deoxyinosine; Dimethyl sulfide; Dimethyl sulfoxide; Dopamine; 4-Amino-4-deoxy-L-arabinose modified core oligosaccharide lipid A; O-Acetyl-L-serine; Adenine; Adenosine; Doxorubicin; DTMP; Adenosylcobalamin; Silver; DUMP; L-Galactonate; Deoxyuridine; (enterobacterial common antigen)x4 core oligosaccharide lipid A; Agmatine; 2-Oxoglutarate; Beta-Alanine; Phosphoethanolamine KDO(2)-lipid (A); D-Alanine; Enterochelin; Galactitol; Ethanolamine; D-Galacturonate; Ethanesulfonate; Ethanol; D-Glucosamine; D-Fructose 6-phosphate; Formaldehyde; D-Glucosamine 6-phosphate; Fe(III)dicitrate; Ferric 2,3-dihydroxybenzoylserine; L-methionine-R-sulfoxide; Gamma-butyrobetaine; L-Methionine Sulfoxide; Fe(III)hydroxamate; Fe(III)hydoxamate, unloaded; Ferrichrome; Ferrichrome minus Fe(III); Fe-enterobactin; Generic ferrioxamine-Fe-III; Ferroxamine minus Fe(3); Minocycline; Myo-Inositol hexakisphosphate; S-Methyl-L-methionine; D-Mannitol; Formate; D-Fructose; Fructoselysine; Methanesulfonate; Nitrous oxide; GDP; Nicotinate; D-Fructuronate; L-Fucose; Fumarate.

Boundary reactions, extracellular space, leaves the system: Fusidic acid; NMN; D-Glucose 1-phosphate; Sn-Glycero-3-phosphocholine; Sn-Glycero-3-phosphoethanolamine; Nitric oxide; Nitrite; Glycerophosphoglycerol; D-Gluconate; Sn-Glycero-3-phospho-1-inositol; Nitrate; Novobiocin; (O16 antigen)x4 core oligosaccharide lipid A; Superoxide anion; Octadecanoate (n-C18:0); D-Glucarate; Octadecenoate (n-C18:1); Octanoate (n-C8:0); Ornithine; Orotate; D-Glucuronate; Phenylacetaldehyde; Phenethylamine; Tetracycline; L-Phenylalanine; Protoheme; D-Glucuronate 1-phosphate; Tyramine; L-Tyrosine; (R)-Pantothenate; Phosphotyrosine; L-Glutamine; Propionate (n-C3:0); Propanal; UDP-N-acetyl-D-glucosamine; L-Glutamate; UDP-N-acetyl-D-galactosamine; UDPglucose; UDPgalactose; Phenylpropanoate; Phosphonate; L-Proline; Glycine; L-Prolinylglycine; Psicoselysine; UDP-D-glucuronate; UMP; Uracil; Urea; Uridine; L-Valine; O-Phospho-L-serine; Putrescine; Pyridoxamine; Pyridoxal; Pyridoxine; Pyruvate; Xanthine; Quinate; Xanthosine 5'-phosphate; D-Glyceraldehyde; Xanthosine; D-Xylose; L-Xylulose; Alpha-D-Ribose 5-phosphate; Rifampin; D-Ribose; L-Rhamnose; D-Sorbitol; Glycine betaine; D-Serine; L-Serine; Shikimate; Glycerol; Sulfur dioxide; Sulfite; Spermidine; Succinate; Sucrose; (R)-Glycerate; Sulfoacetate; D-tartrate; Glycerol 2-phosphate; L-tartrate; Taurine; Glycerol 3-phosphate; Thiocyanate; Thiamin; L-Threonine; L-Threonine O-3-phosphate; Thymine; Thymidine; Trimethylamine; Trimethylamine N-oxide; Trehalose; L-Tryptophan; Thiosulfate; Glycolate; Tetradecanoate (n-C14:0); Tetradecenoate (n-C14:1); GMP; Guanosine; Oxidized glutathione; Reduced glutathione; GTP; Guanine; Hydrogen; Hydrogen peroxide; Hydrogen sulfide; Hepta-acylated core oligosaccharide lipid A (E. coli); Hepta-acylated KDO(2)-lipid (A); Hexadecanoate (n-C16:0); Hexadecenoate (n-C16:1); Mercury charged 2; L-Histidine; L-Homoserine; Hexanoate (n-C6:0); Hypoxanthine; L-Idonate; L-Isoleucine; IMP; Indole; Myo-Inositol; Inosine; Isethionic acid; KDO(2)-lipid IV(A); D-Lactate; L-Lactate; Lactose; L-Leucine; KDO(2)-lipid (A); Cold adapted KDO(2)-lipid (A); Lipoate; L-Lysine; L-Lyxose; D-Malate; L-Malate; Maltose; Maltohexaose; Maltopentaose; Maltotriose; Maltotetraose; D-Mannose; D-Mannose 6-phosphate; 2(alpha-D-Mannosyl)-D-glycerate; Melibiose; Methanol; D-Methionine; L-Methionine; Salmochelin-SX.

Boundary reactions, extracellular space, leaves the system: 2-Aminoethylphosphonate; 4-Aminobenzoate; Isocitrate; Phosphoenolpyruvate; Cis-Aconitate; O-antigen-x20-core-oligosaccharide-lipid-A; Residual-atoms-of-reaction-DMBZIDSYN; Undecaprenyl diphosphate galactose-rhamnose-mannose-abequose-acetyl; Ferrioxamine-B; Tricarballylate; Trithionate; Salmochelin-S2; 4-Hydroxy-L-threonine; Ferrioxamine-E-fe; Ferrioxamine-E; N Ribosylnicotinamide; 2-3-dihydroxybenzoylserine trimer; Aminoimidazole-riboside; Tetrathionate; Salmochelin-S4; 1-deoxy-D-xylulose; 3-Phospho-D-glycerate; Ferrioxamine-G-fe; Oxaloacetate; Salmochelin-S2-Fe-III; L Cystine; Undecaprenyl diphosphate galactose-rhamnose-mannose-abequose; 2-3-dihydroxybenzoylserine trimer-Fe-III; D-Tagatose; Deoxyribose; L-gulonate; Salmochelin-S4-Fe-III; D-Glycerate 2-phosphate; Ferrioxamine-G; Formamide; Membrane LPS mixture; R R 2 3 Butanediol C4H10O2; Diacetyl C4H6O2; 1,3-Propanediol; Ribitol; Benzoate; Cellobiose; D-Arabitol; Iron; KO-KDO-LIPID A; 3 Hydroxyphenylacetic acid; 3 Nitrotyramine; 6 Aminopenicillanic acid; 4 Hydroxyphenylacetic acid; Penicillin G; Phenylacetic acid; Salicin; D Galactosamine; Raffinose; O6 antigen x4 core oligosaccharide lipid A; D Arabinose; Ferrioxamine-B-fe; 4-Hydroxyphenylacetate.

Boundary reactions, extracellular space, both ways: Calcium; Cob(I)alamin; Chloride; CO2; Co2+; Copper; Fe2+; Iron (Fe3+); Magnesium; Manganese; Molybdate; Sodium; Ammonium; Nickel; D-Glucose; O2; Tungstate; Phosphate; Zinc; Selenate; Selenite; Sulfate; H+; H2O; Potassium.

Boundary reactions, extracellular space, closed by default: Chitobiose.

Subsystem: Extracellular exchange